Data on one enzyme class from the literature (BRENDA) (part 2 of 3)
Natural substrates and products in Cyanothece sp. PCC 7425: chlorite -> chloride + O2 [Schmidt 2021]
Substrates and products in Cyanothece sp. PCC 7425: chlorite -> chloride + O2 [Schaffner 2015]
Cofactors in Cyanothece sp. PCC 7425: heme (resting ferric high-spin axially symmetric heme enzyme, standard reduction potential of the Fe(III)/Fe(II) couple of -126 mV at pH 7.0) [Schaffner 2015]; heme b [Schmidt 2021]
Inhibitors (-) in Cyanothece sp. PCC 7425: cyanide (mediates the formation of a low-spin complex) [Schaffner 2015]; Chlorite (above 0.1 mM chlorite (5000fold excess) irreversible inactivation is observed) [Schmidt 2021]
KM in Cyanothece sp. PCC 7425: 0.162 mM for Chlorite (ppH 5.0, 25°C) [Schaffner 2015]; 0.0188 mM for Chlorite (mutant enzyme Q74V, at pH 7.0 and 30°C) [Schmidt 2021]; 0.0193 mM for Chlorite (mutant enzyme Q74V, at pH 9.0 and 30°C) [Schmidt 2021]; 0.021 mM for Chlorite (mutant enzyme Q74E, at pH 9.0 and 30°C) [Schmidt 2021]; 0.0432 mM for Chlorite (wild type enzyme, at pH 7.0 and 30°C) [Schmidt 2021]; 0.0478 mM for Chlorite (mutant enzyme Q74V, at pH 5.0 and 30°C) [Schmidt 2021]; 0.0538 mM for Chlorite (mutant enzyme Q74E, at pH 7.0 and 30°C) [Schmidt 2021]; 0.0592 mM for Chlorite (wild type enzyme, at pH 9.0 and 30°C) [Schmidt 2021]; 0.1271 mM for Chlorite (wild type enzyme, at pH 5.0 and 30°C) [Schmidt 2021]; 0.327 mM for Chlorite (mutant enzyme Q74E, at pH 5.0 and 30°C) [Schmidt 2021]
kcat in Cyanothece sp. PCC 7425: 1144 s-1 for Chlorite (ppH 5.0, 25°C) [Schaffner 2015]; 18.91 s-1 for Chlorite (mutant enzyme Q74E, at pH 9.0 and 30°C) [Schmidt 2021]; 33.4 s-1 for Chlorite (wild type enzyme, at pH 9.0 and 30°C) [Schmidt 2021]; 37.2 s-1 for Chlorite (mutant enzyme Q74E, at pH 7.0 and 30°C) [Schmidt 2021]; 43 s-1 for Chlorite (mutant enzyme Q74V, at pH 9.0 and 30°C) [Schmidt 2021]; 50.8 s-1 for Chlorite (mutant enzyme Q74V, at pH 7.0 and 30°C) [Schmidt 2021]; 60 s-1 for Chlorite (wild type enzyme, at pH 7.0 and 30°C) [Schmidt 2021]; 280.2 s-1 for Chlorite (mutant enzyme Q74V, at pH 5.0 and 30°C) [Schmidt 2021]; 475.8 s-1 for Chlorite (wild type enzyme, at pH 5.0 and 30°C) [Schmidt 2021]; 977.4 s-1 for Chlorite (mutant enzyme Q74E, at pH 5.0 and 30°C) [Schmidt 2021]
kcat/KM in Cyanothece sp. PCC 7425: 7100 mM-1 s-1 for Chlorite (ppH 5.0, 25°C) [Schaffner 2015]; 560 mM-1 s-1 for Chlorite (wild type enzyme, at pH 9.0 and 30°C) [Schmidt 2021]; 690 mM-1 s-1 for Chlorite (mutant enzyme Q74E, at pH 7.0 and 30°C) [Schmidt 2021]; 900 mM-1 s-1 for Chlorite (mutant enzyme Q74E, at pH 9.0 and 30°C) [Schmidt 2021]; 1400 mM-1 s-1 for Chlorite (wild type enzyme, at pH 7.0 and 30°C) [Schmidt 2021]; 2200 mM-1 s-1 for Chlorite (mutant enzyme Q74V, at pH 9.0 and 30°C) [Schmidt 2021]; 2700 mM-1 s-1 for Chlorite (mutant enzyme Q74V, at pH 7.0 and 30°C) [Schmidt 2021]; 3000 mM-1 s-1 for Chlorite (mutant enzyme Q74E, at pH 5.0 and 30°C) [Schmidt 2021]; 3700 mM-1 s-1 for Chlorite (wild type enzyme, at pH 5.0 and 30°C) [Schmidt 2021]; 5900 mM-1 s-1 for Chlorite (mutant enzyme Q74V, at pH 5.0 and 30°C) [Schmidt 2021]
Variants in Cyanothece sp. PCC 7425: Q74E (the catalytic efficiency (kcat/KM) of chlorite degradation of the variant is similar to that of the wild type protein) [Schmidt 2021]; Q74V (the catalytic efficiency (kcat/KM) of chlorite degradation of the variant is similar to that of the wild type protein) [Schmidt 2021]
pH optimum in Cyanothece sp. PCC 7425: 5 [Schaffner 2015]
Crystal structure in Cyanothece sp. PCC 7425: mutant enzymes Q74V and Q74E, sitting drop vapor diffusion method, using 0.1 M MES (pH 6.5), 0.15 M MgSO4, 28% (w/v) polyethylene glycol 3350, and 3% (v/v) glycerol [Schmidt 2021]
Cloning in Cyanothece sp. PCC 7425: expression in Escherichia coli [Schaffner 2015]; expressed in Escherichia coli BL21 Gold (DE3) cells [Schmidt 2021]
Purification in Cyanothece sp. PCC 7425: His-trap affinity column chromatography and Superdex 200 gel filtration [Schmidt 2021]
Renaturation in Cyanothece sp. PCC 7425: thermal and chemical unfolding follows a non-twostate unfolding pathway with the first transition being related to the release of the prosthetic group [Schaffner 2015]
Natural substrates and products in Nitrobacter winogradskyi: chlorite -> chloride + O2 [Hofbauer 2012, Mlynek 2011]
Cofactors in Nitrobacter winogradskyi: heme [Mlynek 2011]
Metals and ions in Nitrobacter winogradskyi: Fe2+ (heme enzyme) [Mlynek 2011]
KM in Nitrobacter winogradskyi: steady-state kinetics, overview [Hofbauer 2012]; Michaelis-Menten steady-state kinetics, overview [Mlynek 2011]; 0.09 mM for Chlorite (pH 7.0, 30°C, recombinant enzyme) [Mlynek 2011]
kcat in Nitrobacter winogradskyi: 190 s-1 for Chlorite (pH 7.0, 30°C, recombinant enzyme) [Mlynek 2011]
kcat/KM in Nitrobacter winogradskyi: 2111 mM-1 s-1 for Chlorite (pH 7.0, 30°C, recombinant enzyme) [Mlynek 2011]
Function in Nitrobacter winogradskyi: conformational and thermal stability of recombinant dimeric Cld from Nitrobacter winogradskyi, overview [Hofbauer 2012]; despite a truncated N-terminal domain in each subunit, the dimeric enzyme is a highly efficient chlorite dismutase. Subunit interface and active site structures, structure modeling, overview [Mlynek 2011]; physiological function (the enzyme detoxifies the chlorite that results from chlorate respiration in bacteria and would otherwise accumulate in the cell and kill the organism. Nitrobacter has a limited chlorite resistance, which enables it to persist and even oxidize nitrite in the presence of low concentrations of chlorate) [Mlynek 2011]
Localisation in Nitrobacter winogradskyi: cytoplasm [Mlynek 2011]; the enzyme does not contain a signal peptide for protein translocation into the periplasm and that the cleaving of a signal peptide at the N terminus would severely disturb the structure of the N-terminal domain [Mlynek 2011]
Subunits in Nitrobacter winogradskyi: dimer (conformational and thermal stability of recombinant dimeric Cld from Nitrobacter winogradskyi, overview) [Hofbauer 2012]; homodimer (subunit interface and active site structures, structure modeling, overview) [Mlynek 2011]; the Cld-like protein from the chemolithoautotrophic nitrite oxidizer Nitrobacter winogradskyi is significantly smaller than all previously known chlorite dismutases [Mlynek 2011]
pH optimum in Nitrobacter winogradskyi: 6 [Hofbauer 2012]; 7 (assay at) [Mlynek 2011]
Temperature optimum in Nitrobacter winogradskyi: 25 °C (assay at) [Hofbauer 2012]; 30 °C (assay at) [Mlynek 2011]
Temperature range in Nitrobacter winogradskyi: 30-55 °C (activity range) [Hofbauer 2012]
pH stability in Nitrobacter winogradskyi: 7 (purified recombinant enzyme, stable) [Hofbauer 2012]
Thermal stability in Nitrobacter winogradskyi: conformational and thermal stability of recombinant dimeric Cld from Nitrobacter winogradskyi, overview [Hofbauer 2012]; 40 °C (purified recombinant enzyme, stable up to) [Hofbauer 2012]; 50 °C (purified recombinant enzyme, 8% activity remaining) [Hofbauer 2012]; 55 °C (purified recombinant enzyme, inactivation) [Hofbauer 2012]
Crystal structure in Nitrobacter winogradskyi: purified recombinant His-tagged enzyme, sitting-drop vapor diffusion technique and a nanodropdispensing robot, from 1.0 M Na2HPO4-NaH2PO4, pH 8.2, at 22°C, 1 week, X-ray diffraction structure determination and analysis at 2.10 A resolution [Mlynek 2011]
Cloning in Nitrobacter winogradskyi: expression of C-terminally His-tagged enzyme in Escherichia coli strain Tuner (DE3) [Hofbauer 2012]; DNA and amino acid sequence determination and analysis, phylogenetic analysis, expression of His-tagged enzyme in Escherichia coli strain Tuner (DE3) [Mlynek 2011]
Purification in Nitrobacter winogradskyi: recombinant His-tagged enzyme from Escherichia coli strain Tuner (DE3) by affinity chromatography [Hofbauer 2012]; recombinant His-tagged enzyme from Escherichia coli strain Tuner (DE3) by nickel affinity chromatography and gel filtration [Mlynek 2011]
Natural substrates and products in Stutzerimonas chloritidismutans: chlorite -> chloride + O2 (product: degradation of n-alkane or intermediates + chlorate) [Mehboob 2009a]; chlorite -> chloride + O2 (product: water is not involved in the O2-building reaction (no inclusion of 18O-isotope from labeled water)) [Mehboob 2009b]
Metals and ions in Stutzerimonas chloritidismutans: (NH4)2SO4 (activity increases with increasing salt concentration up to 2 M) [Mehboob 2009b]; kosmotropic salts such as sulfate and phosphate stabilize protein structures by water-structuring effects of the ions, chaotropic salts such as nitrate and chlorate reduce the activity, no effect of NaCl, NH4Cl, and NaHCO3 (up to 1.5 M) on enzyme activity [Mehboob 2009b]; Na2SO4 (activity increases with increasing salt concentration up to 2 M) [Mehboob 2009b]; NaClO3 (decreasing activity with increasing salt concentration) [Mehboob 2009b]; NaNO3 (decreasing activity with increasing salt concentration) [Mehboob 2009b]; potassium phosphate (activity increases with increasing salt concentration up to 1 M salt, decrease beyond 1 M salt) [Mehboob 2009b]; Sodium phosphate (activity increases with increasing salt concentration up to 1 M salt, decrease beyond 1 M salt) [Mehboob 2009b]
Inhibitors (-) in Stutzerimonas chloritidismutans: azide (at 70 microM 44% inhibition, at 700 microM 89% inhibition) [Mehboob 2009b]; cyanide (at 70 microM 83% inhibition, at 700 microM 95% inhibition) [Mehboob 2009b]; EDTA (at 70 microM 13% inhibition, at 700 microM 30% inhibition) [Mehboob 2009b]; H2O2 (at 70 microM 6% inhibition, at 700 microM 37% inhibition) [Mehboob 2009b]; excess chlorite inactivates and bleaches the enzyme, 80% activity loss with 56 mM chlorite, 90% after second application of 56 mM chlorite; no inhibition by hydroxylamine or 3-amino-1,2,3-triazole [Mehboob 2009b]
kcat/KM in Stutzerimonas chloritidismutans: 2700 mM-1 s-1 for Chlorite (100 mM sodium phosphate buffer, pH 6.0, 25°C) [Mehboob 2009b]
Specific activity in Stutzerimonas chloritidismutans: 2.8 µmol/min/mg (25°C, pH 6.0, 0.2 mM sodium chlorite, culture condition: n-decane/chlorate-grown cell, activity depends on chlorate concentration and amount of cell extract) [Mehboob 2009a]; 7.7 µmol/min/mg (25°C, pH 6.0, 0.2 mM sodium chlorite, culture condition: acetate/chlorate-grown cell, activity depends on chlorate concentration and amount of cell extract) [Mehboob 2009a]; the formation of O2 is influenced by the concentrations of enzyme and chlorite in 1 M phosphate buffer, pH 6.0, at 25°C, undiluted chlorite dismutase (0.64 mg/l) produces 98 microM O2 with 100 microM ClO2-, 205 microM O2 with 200 microM ClO2-, 300 microM O2 with 300 microM ClO2-, 10 times diluted chlorite dismutase (0.064 mg/l) produces 34 microM O2 with 100 microM ClO2-, 69 microM O2 with 200 microM ClO2-, 96 microM O2 with 300 microM ClO2- [Mehboob 2009b]; 443 µmol/min/mg (Vmax, 100 mM sodium phosphate buffer, pH 6.0, 25°C, 0.2 mM chlorite) [Mehboob 2009b]; 4650 µmol/min/mg (Vmax increase with 1 M phosphate, pH 6.0, 25°C) [Mehboob 2009b]
Localisation in Stutzerimonas chloritidismutans: periplasm [Mehboob 2009b]
Subunits in Stutzerimonas chloritidismutans: homotetramer (4 * 31000, heme content 1.5 mol Fe2+/mol enzyme (calculated from Soret peak shift measurement), 2.2 mol Fe2+/mol enzyme (metal analysis by ICP-MS)) [Mehboob 2009b]
Molecular weight in Stutzerimonas chloritidismutans: 31000 Da (4 * 31000, heme content 1.5 mol Fe2+/mol enzyme (calculated from Soret peak shift measurement), 2.2 mol Fe2+/mol enzyme (metal analysis by ICP-MS)) [Mehboob 2009b]; 110000 Da (SDS-PAGE, native enzyme with Superdex 200 column with 50 mM potassium phosphate buffer, pH 7.0 and 100 mM NaCl) [Mehboob 2009b]
pH optimum in Stutzerimonas chloritidismutans: 6 (sodium phosphate buffer, 25°C) [Mehboob 2009b]
pH range in Stutzerimonas chloritidismutans: 5-8.5 (sodium phosphate buffer, 25°C) [Mehboob 2009b]
Temperature optimum in Stutzerimonas chloritidismutans: 25 °C (100 mM sodium phosphate buffer, pH 7.2) [Mehboob 2009b]
Temperature range in Stutzerimonas chloritidismutans: 15-45 °C (100 mM sodium phosphate buffer, pH 7.2) [Mehboob 2009b]
Purification in Stutzerimonas chloritidismutans: cell-free extracts are prepared from strain AW-1 cells grown in anaerobic medium with n-decane as sole carbon and energy source and chlorate as electron acceptor, centrifugation, storage of extracts under N2 gas at 4°C [Mehboob 2009a]; cell pellet suspended in 0.05 M Tris-HCl buffer, pH 9.5 and 0.05 EDTA for 30 min at room temperature, centrifuged, supernatant ultracentrifuged, red supernatant containing periplasmic fraction separated from pellet, diluted with 10 mM Tris-HCl buffer, pH 7.2, purification with ÄKTAfplc, diluted supernatant loaded onto hydroxyapatite column with 10 mM Tris-HCl, pH 7.2, enzyme elutes at the start of a linear gradient of 10 mM Tris-Hcl, pH 7.2 to 450 mM potassium phosphate, pH 7.2, storage at -20°C [Mehboob 2009b]
Natural substrates and products in Klebsiella pneumoniae: chloride + O2 -> chlorite [Geeraerts 2018, Geeraerts 2020]
Substrates and products in Klebsiella pneumoniae: chlorite -> chloride + O2 [Celis 2015]
Cofactors in Klebsiella pneumoniae: heme (at pH 6.0, ferric Cld exhibits a Soret band maximum at 405 nm, a broad alpha/beta band envelope at 505 nm with a small shoulder at 540 nm, and a charge transfer band at 645 nm) [Celis 2015]; heme [Geeraerts 2018]
Metals and ions in Klebsiella pneumoniae: Iron (vibrational frequency correlations between either ny(FeIII-F) or ny(FeIII-OH) and ny(FeII-His) orthogonalize proximal and distal effects on the bonding between iron and exogenous pi-donor ligands) [Geeraerts 2017]
Activators (+) in Klebsiella pneumoniae: 2,2'-azino-bis(3-ethylbenzothiazoline-6-sulfonic acid) (presence of 2,2'-azino-bis(3-ethylbenzothiazoline-6-sulfonic acid) modestly increases turnover number) [Celis 2015]; 2-chloro-5,5-dimethyl-1,3-cyclohexanedione (presence of 2-chloro-5,5-dimethyl-1,3-cyclohexanedione modestly increases turnover number) [Celis 2015]; guaiacol (presence of guaicol modestly increases turnover number) [Celis 2015]
Inhibitors (-) in Klebsiella pneumoniae: Chlorite (chlorite acts a suicide substrate. Loss of activity is correlated with destruction of the heme and also some degree of protein damage) [Celis 2015]; chloride (cooperative binding of Cl- to Cld drives formation of a hexacoordinate, high-spin aqua heme) [Geeraerts 2017]; fluoride (fluoride coordinates to the heme iron in Cld exhibiting ny(FeIII-F) band at 385 per cm. Strong H-bond donation happens to the F- ligand) [Geeraerts 2017]; cyanide (strong, competitive inhibitor) [Geeraerts 2018]
kcat in Klebsiella pneumoniae: 1900 s-1 for Chlorite (pH 5.0, 20°C) [Celis 2015]; 2600 s-1 for chloride (at pH 6.0 and 25°C) [Geeraerts 2018]
kcat/KM in Klebsiella pneumoniae: 2500 mM-1 s-1 for Chlorite (pH 5.0, 20°C) [Celis 2015]; 9000 mM-1 s-1 for chloride (at pH 6.0 and 25°C) [Geeraerts 2018]
Function in Klebsiella pneumoniae: physiological function (wild-type strains have a significant growth advantage in the presence of chlorate relative to a Cld knockout strain, specifically under nitrate-respiring conditions) [Celis 2015]
Post-translational modification in Klebsiella pneumoniae: nitrosylation (the enzyme forms ferric nitrosyl and ferrous nitrosyl complexes) [Geeraerts 2020]
Subunits in Klebsiella pneumoniae: homodimer [Geeraerts 2018]; pentamer [Geeraerts 2020]
pH optimum in Klebsiella pneumoniae: 5 [Celis 2015]
Cloning in Klebsiella pneumoniae: expressed in Escherichia coli Tuner(DE3) cells [Geeraerts 2018]
Purification in Klebsiella pneumoniae: HisTrap column chromatography [Geeraerts 2018]; anion exchange column chromatography and S-200 HR gel filtration [Geeraerts 2020]
Natural substrates and products in Staphylococcus aureus: chlorite -> chloride + O2 [Mayfield 2013]; although its sequence is highly similar to functional chlorite dismutases, the HemQ protein has no steady state reactivity with chlorite, very modest reactivity with H2O2 or peracetic acid, and no observable transient intermediates [Mayfield 2013]
Substrates and products in Staphylococcus aureus: HemQ uses heme or porphyrin-like organic molecules as substrates. At pH 6.8, the enzyme exhibits relatively weak peroxidase activity with the reductant 2,2'-azino-bis[3-ethylbenzthiazoline-6-sulfonic acid], kinetics, overview [Mayfield 2013]
Cofactors in Staphylococcus aureus: heme (HemQ's equilibrium affinity for heme is in the low micromolar range. Holo-HemQ reconstituted with heme exhibits heme lysis after less than 50 turnovers with peroxide and less than 10 turnovers with chlorite. The heme-free apoprotein aggregates or unfolds over time. HemQ uses heme or porphyrin-like organic molecules as substrates. Heme in HemQ degrades in the presence of relatively small numbers of equivalents of H2O2, chlorite, or peracetic acid) [Mayfield 2013]
Metals and ions in Staphylococcus aureus: Fe2+ (heme enzyme) [Mayfield 2013]
Inhibitors (-) in Staphylococcus aureus: 2,2'-azino-bis(3-ethylbenzothiazoline-6-sulfonic acid) (substrate inhibition at higher concentrations over 0.2 mM) [Mayfield 2013]
Function in Staphylococcus aureus: evolution (The chlorite dismutases (C-family proteins) are a widespread family of heme-binding proteins) [Mayfield 2013]; malfunction (a Staphylococcus aureus strain with an inactivated hemQ gene is generated and shown to be a slow growing small colony variant under aerobic but not anaerobic conditions. The DELTAhemQ mutant accumulates coproporphyrin specifically under aerobic conditions. Phenotypes, overview) [Mayfield 2013]; physiological function (similar substrate role for heme or porphyrin, with possible sensor-regulator functions for the protein) [Mayfield 2013]
Variants in Staphylococcus aureus: a Staphylococcus aureus strain with an inactivated hemQ gene is generated and shown to be a slow growing small colony variant under aerobic but not anaerobic conditions [Mayfield 2013]
pH optimum in Staphylococcus aureus: 6.8 (assay at) [Mayfield 2013]
Temperature optimum in Staphylococcus aureus: 25 °C (assay at) [Mayfield 2013]
Cloning in Staphylococcus aureus: gene hemQ, overexpression in Escherichia coli, complementation of the hemQ-defective Staphylococcus aureus mutant [Mayfield 2013]
Purification in Staphylococcus aureus: recombinant enzyme from Escherichia coli by anion exchange chromatography and gel filtration [Mayfield 2013]
Substrates and products in Dechloromonas agitata: chlorite => chloride + O2 [Streit 2008]
Cofactors in Dechloromonas agitata: heme b (contains 3.7 heme per tetramer) [Streit 2008]
Inhibitors (-) in Dechloromonas agitata: chloride (mixed inhibitor) [Streit 2008]; Chlorite (irreversibly inactivates the enzyme after 17000 turnovers (per heme) and with a half-life of 0.39 min, resulting in bleaching of the heme chromophore. Guaiacol offers incomplete protection of the enzyme from inactivation) [Streit 2008]; O2 is not an inhibitor [Streit 2008]
Ki in Dechloromonas agitata: 0.166 mM for Chlorite [Streit 2008]; 225 mM for chloride [Streit 2008]
KM in Dechloromonas agitata: 0.215 mM for Chlorite [Streit 2008]
kcat in Dechloromonas agitata: 7550 s-1 for Chlorite [Streit 2008]
Subunits in Dechloromonas agitata: tetramer (4 * 28400, SDS-PAGE) [Streit 2008]
Molecular weight in Dechloromonas agitata: 28400 Da (4 * 28400, SDS-PAGE) [Streit 2008]; 116000 Da (gel filtration) [Streit 2008]
pI in Dechloromonas agitata: 9.6 (isoelectric focusing) [Streit 2008]
Substrates and products in Magnetospirillum sp.: chlorite -> chloride + O2 [Freire 2015]
Cofactors in Magnetospirillum sp.: heme (presence of one b-type heme per monomer) [Freire 2015]; heme (wild-type Cld shows a variety of low- and high-spin ferric heme forms. Addition of an axial ligand, such as azide or imidazole, removes this heterogeneity almost entirely) [De Schutter 2015]
Inhibitors (-) in Magnetospirillum sp.: chloride (weak mixed inhibitor that modifies the EPR signal of as-prepared samples) [Freire 2015]
KM in Magnetospirillum sp.: 0.59 mM for Chlorite (pH 6.5, 10°C) [Freire 2015]; 1.7 mM for Chlorite (pH 6.0, 10°C) [Freire 2015]; 1.7 mM for Chlorite (pH 5.5, 10°C) [Freire 2015]
Subunits in Magnetospirillum sp.: pentamer (5 * 27800, MALDI-TOF) [Freire 2015]
Molecular weight in Magnetospirillum sp.: 140000 Da (gel filtration) [Freire 2015]
pH optimum in Magnetospirillum sp.: 6 [Freire 2015]
Temperature optimum in Magnetospirillum sp.: 10 °C (temperature below 10°C is required to avoid enzyme inactivation due to cofactor bleaching during turnover, and to achieve full substrate consumption) [Freire 2015]
Crystal structure in Magnetospirillum sp.: enzyme is a homopentamer, with presence of one b-type heme per monomer [Freire 2015]; in complex with thiocyanate and azide, to 0.976 and 1.0 A resolution, respectively. The crystal structure of the Cld-azide complex reveals a single well-defined orientation of the azide molecule in the heme pocket. EPR shows a pH-dependent heme structure, probably due to acid-base transitions of the surrounding amino-acid residues stabilizing azide [De Schutter 2015]
Purification in Magnetospirillum sp.: the EPR spectroscopic signature of the as-purified Cld samples is affected by the buffer composition. Potassium phosphate buffer is the only buffer that affects neither the spectral nor the kinetic properties of Cld [Freire 2015]
Natural substrates and products in Ideonella dechloratans: chlorite -> chloride + O2 [Stenklo 2001]
Metals and ions in Ideonella dechloratans: Iron (contains 0.6 heme per subunit) [Stenklo 2001]
KM in Ideonella dechloratans: 0.26 mM for Chlorite [Stenklo 2001]
kcat in Ideonella dechloratans: 1800 s-1 for Chlorite [Stenklo 2001]
Specific activity in Ideonella dechloratans: 2800 µmol/min/mg [Stenklo 2001]
Post-translational modification in Ideonella dechloratans: the enzyme in the natural host contains a covalent modification, probably an intrachain cross-link involving a residue in the 52-55 region and a residue in the 215-223 region. A tyrosine-histidine cross-link appears possible, and can account for EPR differences between the native and recombinant enzymes as well as the spectrophotometric titration of the native enzyme [Thorell 2004]
Subunits in Ideonella dechloratans: tetramer (4 * 25000, SDS-PAGE) [Stenklo 2001]
Molecular weight in Ideonella dechloratans: 25000 Da (4 * 25000, SDS-PAGE) [Stenklo 2001]; 115000 Da (gel filtration) [Stenklo 2001]
Cloning in Ideonella dechloratans: expression in Escherichia coli results in an active enzyme with similar spectral properties as the native enzyme [Thorell 2002]; expression in Escherichia coli, EPR differences between the native and recombinant enzymes as well as the spectrophotometric titration of the native enzyme [Thorell 2004]
Natural substrates and products in uncultured bacterium: chlorite -> chloride + O2 [Vijaya Nadaraja 2013]
Metals and ions in uncultured bacterium: NaCl (has no significant effect on enzyme activity up to 3.5 g/l) [Vijaya Nadaraja 2013]
Inhibitors (-) in uncultured bacterium: ammonium [Vijaya Nadaraja 2013]; EDTA [Vijaya Nadaraja 2013]; nitrite [Vijaya Nadaraja 2013]
Specific activity in uncultured bacterium: activity the range 29.8-36.4 U/mg dry weight sludge [Vijaya Nadaraja 2013]
Function in uncultured bacterium: metabolism (the enzyme is the terminal enzyme involved in the perchlorate reduction pathway) [Vijaya Nadaraja 2013]
pH optimum in uncultured bacterium: 6 [Vijaya Nadaraja 2013]
pH range in uncultured bacterium: 4-9 (activity range) [Vijaya Nadaraja 2013]
Natural substrates and products in Dechloromonas aromatica RCB: chlorite -> chloride + O2 [Goblirsch 2009]
Substrates and products in Dechloromonas aromatica RCB: 2,2'-azino-bis(3-ethylbenzthiazoline-6-sulfonic acid) is a diagnostic for peroxidase reactivity, 100 mM phosphate buffer (pH 6.8) and citrate phosphate buffer (pH 4.0); product: no relevant peroxidase reactivity products, only in the presence of oxidant peroxyacetic acid peroxidase reactivity products are obtained (1.6 equivalents per mol oxidant) [Lee 2008]; guaiacol is a diagnostic for peroxidase reactivity, 100 mM phosphate buffer (pH 6.8) and citrate phosphate buffer (pH 4.0); product: no relevant peroxidase reactivity products, only in the presence of oxidant peroxyacetic acid peroxidase reactivity products are obtained (1.6 equivalents per mol oxidant) [Lee 2008]; monochlorodimedone is a diagnostic for halogenation reactivity, 100 mM phosphate buffer (pH 6.8) and citrate phosphate buffer (pH 4.0); product: no halogenation is observed, not even when Cl-, Br-, or I- are added in excess (10 mM) under the same conditions or when oxidants such as peroxyacetic acid or H2O2 are added [Lee 2008]; peroxyacetic acid with chlorite; product: in excess of peroxyacetic acid the formation of two high-valent ferryl intermediates can be observed with stopped-flow UV-vis spectrophotometry in 0.1 M sodium phosphate buffer, pH 7.0, 10°C and with electron paramagnetic resonance in 20% ethylene glycol, 80% 0.010 M phosphate buffer, pH 7.14, addition of substrate and enzyme at 4°C, flash freezing in liquid N2 for analysis [Lee 2008]; thioanisole is a diagnostic for peroxygenase reactivity, 100 mM phosphate buffer (pH 6.8) and citrate phosphate buffer (pH 4.0); product: no relevant sulfoxide products that would point to peroxygenase reactivity, only in the presence of oxidant peroxyacetic acid sulfoxide formation is observed (0.247 sulfoxide per mol oxidant) [Lee 2008]

Enzyme: EC 1.13.11.49: chlorite O2-lyase.
Protein in Cyanothece sp. PCC 7425: Cyan7425_1434 (B8HNS6) [Schaffner 2015, Schmidt 2021]
Names used in Cyanothece sp. PCC 7425: Cyan7425_1434 [Schaffner 2015]; chlorite dismutase [Schmidt 2021]; CLD [Schmidt 2021]
Protein in Nitrobacter winogradskyi: Nwi_2442 (Q3SPU6) [Hofbauer 2012, Mlynek 2011]
Names used in Nitrobacter winogradskyi: chlorite dismutase [Hofbauer 2012, Mlynek 2011]; CLD [Hofbauer 2012, Mlynek 2011]
Protein in Stutzerimonas chloritidismutans: studied in [Mehboob 2009a, Mehboob 2009b]
Names used in Stutzerimonas chloritidismutans: chlorite dismutase [Mehboob 2009a, Mehboob 2009b]; CLD [Mehboob 2009a, Mehboob 2009b]
Protein in Klebsiella pneumoniae: studied in [Celis 2015, Geeraerts 2017, Geeraerts 2018, Geeraerts 2020]
Names used in Klebsiella pneumoniae: chlorite dismutase [Geeraerts 2018, Geeraerts 2020]; CLD [Geeraerts 2018, Geeraerts 2020]
Protein in Staphylococcus aureus: gene hemQ [Mayfield 2013]
Names used in Staphylococcus aureus: chlorite dismutase [Mayfield 2013]; HemQ [Mayfield 2013]
Protein in Dechloromonas agitata: studied in [Streit 2008]
Names used in Dechloromonas agitata: chlorite dismutase [Streit 2008]
Protein in Magnetospirillum sp.: A0A0M3KL46 [Freire 2015, De Schutter 2015]
Protein in Ideonella dechloratans: studied in [Stenklo 2001, Thorell 2002, Thorell 2004]
Protein in uncultured bacterium: from a perchlorate degrading reactor sludge [Vijaya Nadaraja 2013]
Names used in uncultured bacterium: chlorite dismutase [Vijaya Nadaraja 2013]
Protein in Dechloromonas aromatica RCB: RCB [Goblirsch 2009]; studied in [Lee 2008]; Daro_2580 (Q47CX0) [Geeraerts 2017]

References:
[Stenklo 2001] Stenklo, K.; Thorell, H.D.; Bergius, H.; Aasa, R.; Nilsson, T. Chlorite dismutase from Ideonella dechloratans (2001), J. Biol. Inorg. Chem., 6, 601-607.
[Thorell 2002] Thorell, H.D.; Karlsson, J.; Portelius, E.; Nilsson, T. Cloning, characterisation, and expression of a novel gene encoding chlorite dismutase from Ideonella dechloratans (2002), Biochim. Biophys. Acta, 1577, 445-451.
[Thorell 2004] Thorell, H.D.; Beyer, N.H.; Heegaard, N.H.H.; Oehman, M.; Nilsson, T. Comparison of native and recombinant chlorite dismutase from Ideonella dechloratans (2004), Eur. J. Biochem., 271, 3539-3546.
[Streit 2008] Streit, B.R.; DuBois, J.L. Chemical and steady-state kinetic analyses of a heterologously expressed heme dependent chlorite dismutase (2008), Biochemistry, 47, 5271-5280.
[Goblirsch 2009] Goblirsch, B.R.; Streit, B.R.; DuBois, J.L.; Wilmot, C.M. Crystallization and preliminary X-ray diffraction of chlorite dismutase from Dechloromonas aromatica RCB (2009), Acta Crystallogr. Sect. F, 65, 818-821.
[Mehboob 2009a] Mehboob, F.; Junca, H.; Schraa, G.; Stams, A.J. Growth of Pseudomonas chloritidismutans AW-1(T) on n-alkanes with chlorate as electron acceptor (2009), Appl. Microbiol. Biotechnol., 83, 739-747.
[Mehboob 2009b] Mehboob, F.; Wolterink, A.F.; Vermeulen, A.J.; Jiang, B.; Hagedoorn, P.L.; Stams, A.J.; Kengen, S.W. Purification and characterization of a chlorite dismutase from Pseudomonas chloritidismutans (2009), FEMS Microbiol. Lett., 293, 115-121.
[Lee 2008] Lee, A.Q.; Streit, B.R.; Zdilla, M.J.; Abu-Omar, M.M.; DuBois, J.L. Mechanism of and exquisite selectivity for O-O bond formation by the heme-dependent chlorite dismutase (2008), Proc. Natl. Acad. Sci. USA, 105, 15654-15659.
[Hofbauer 2012] Hofbauer, S.; Gysel, K.; Mlynek, G.; Kostan, J.; Hagmueller, A.; Daims, H.; Furtmueller, P.; Djinovic-Carugo, K.; Obinger, C. Impact of subunit and oligomeric structure on the thermal and conformational stability of chlorite dismutases (2012), Biochim. Biophys. Acta, 1824, 1031-1038.
[Vijaya Nadaraja 2013] Vijaya Nadaraja, A.; Gangadharan Puthiya Veetil, P.; Vidyadharan, A.; Bhaskaran, K. Kinetics of chlorite dismutase in a perchlorate degrading reactor sludge (2013), Environ. Technol., 34, 2353-2359.
[Mlynek 2011] Mlynek, G.; Sjoeblom, B.; Kostan, J.; Fuereder, S.; Maixner, F.; Gysel, K.; Furtmueller, P.G.; Obinger, C.; Wagner, M.; Daims, H.; Djinovic-Carugo, K. Unexpected diversity of chlorite dismutases: a catalytically efficient dimeric enzyme from Nitrobacter winogradskyi (2011), J. Bacteriol., 193, 2408-2417.
[Mayfield 2013] Mayfield, J.A.; Hammer, N.D.; Kurker, R.C.; Chen, T.K.; Ojha, S.; Skaar, E.P.; DuBois, J.L. The chlorite dismutase (HemQ) from Staphylococcus aureus has a redox-sensitive heme and is associated with the small colony variant phenotype (2013), J. Biol. Chem., 288, 23488-23504.
[Celis 2015] Celis, A.I.; Geeraerts, Z.; Ngmenterebo, D.; Machovina, M.M.; Kurker, R.C.; Rajakumar, K.; Ivancich, A.; Rodgers, K.R.; Lukat-Rodgers, G.S.; DuBois, J.L. A dimeric chlorite dismutase exhibits O2-generating activity and acts as a chlorite antioxidant in Klebsiella pneumoniae MGH 78578 (2015), Biochemistry, 54, 434-446 .
[Geeraerts 2017] Geeraerts, Z.; Rodgers, K.R.; DuBois, J.L.; Lukat-Rodgers, G.S. Active sites of O2-evolving chlorite dismutases probed by halides and hydroxides and new iron-ligand vibrational correlations (2017), Biochemistry, 56, 4509-4524 .
[Freire 2015] Freire, D.M.; Rivas, M.G.; Dias, A.M.; Lopes, A.T.; Costa, C.; Santos-Silva, T.; Van Doorslaer, S.; Gonzalez, P.J. The homopentameric chlorite dismutase from Magnetospirillum sp (2015), J. Inorg. Biochem., 151, 1-9 .
[De Schutter 2015] De Schutter, A.; Correia, H.D.; Freire, D.M.; Rivas, M.G.; Rizzi, A.; Santos-Silva, T.; Gonzalez, P.J.; Van Doorslaer, S. Ligand binding to chlorite dismutase from Magnetospirillum sp (2015), J. Phys. Chem. B, 119, 13859-13869 .
[Schaffner 2015] Schaffner, I.; Hofbauer, S.; Krutzler, M.; Pirker, K.F.; Bellei, M.; Stadlmayr, G.; Mlynek, G.; Djinovic-Carugo, K.; Battistuzzi, G.; Furtmueller, P.G.; Daims, H.; Obinger, C. Dimeric chlorite dismutase from the nitrogen-fixing cyanobacterium Cyanothece sp. PCC7425 (2015), Mol. Microbiol., 96, 1053-1068 .
[Geeraerts 2018] Geeraerts, Z.; Celis, A.I.; Mayfield, J.A.; Lorenz, M.; Rodgers, K.R.; DuBois, J.L.; Lukat-Rodgers, G.S. Distinguishing active site characteristics of chlorite dismutases with their cyanide complexes (2018), Biochemistry, 57, 1501-1516 .
[Schmidt 2021] Schmidt, D.; Serra, I.; Mlynek, G.; Pfanzagl, V.; Hofbauer, S.; Furtmueller, P.G.; Djinovic-Carugo, K.; Van Doorslaer, S.; Obinger, C. Arresting the catalytic arginine in chlorite dismutases Impact on heme coordination, thermal stability, and catalysis (2021), Biochemistry, 60, 621-634 .
[Geeraerts 2020] Geeraerts, Z.; Heskin, A.K.; DuBois, J.; Rodgers, K.R.; Lukat-Rodgers, G.S. Structure and reactivity of chlorite dismutase nitrosyls (2020), J. Inorg. Biochem., 211, 111203 .